Targets of signaling pathways
Feifukang ameliorates pulmonary fibrosis by inhibiting JAK-STAT signaling pathway. Hongbo Li, et al. BMC Complement Altern Med. 2018;18:234. PMC6085667, Fig. 6

Target–pathway network. Network of 26 signaling pathways (rectangle nodes) connected to 80 target genes (circular nodes)

Possible Homo sapiens genes, matched automatically to the figure's text: KDR, JUN, LPL, ADRB2, NOS3, ADRB1, RXRB, PLA2G4A, MTOR, ADRA1A, CALM1, CCNA2, TP53, PIM1, CHEK1, CDK2, VEGFA, BCL2, ACACA, TNF, HSP90AA1, GSK3B, EGFR, PLAU, PTGS2, NOS2, IL6, MMP1, TLR7, IFNG, IFNA1, CCL2, FASN, IL1B, SELE, RELA, CDKN1A, VCAM1, SRC, PTGER3, COL1A1, PTPN11, AKT1, EGF, HGF, COL3A1, NR1H3, IL2, RHOA, CD40, CDKN2A, MMP3, PIK3CG, CDCA2, CHRM5, HIF1A, CDK1, RALA
